isovaleryl-CoA(4-) (Homo sapiens): relations recorded in Recon X
Pathway Commons derived these pairs by rule from the database's reactions. Any PMIDs belong to those reactions, and may not test the pair.

isovaleryl-CoA(4-) is produced from 3-methylbut-2-enoyl-CoA(4-) [PMID 3597357, 9214289]; 4-methyl-2-oxopentanoate [PMID 1429740, 2188967, 2914958, 7918575, 10745006, 11839747 and 1 more]; N-isovalerylglycine [PMID 3707752]; S(8)-(3-methylbutanoyl)dihydrolipoamide [PMID 1943690]; coenzyme A(4-) [PMID 1429740, 1943690, 2188967, 2914958, 3707752, 7918575 and 5 more]; ubiquinol-10 [PMID 3597357, 9214289].
isovaleryl-CoA(4-) is used to produce 3-methylbut-2-enoyl-CoA(4-) [PMID 3597357, 6928646, 9214289]; N-isovalerylglycine [PMID 3707752]; coenzyme A(4-) [PMID 3707752, 20591710, 20807522]; ubiquinol-10 [PMID 3597357, 9214289].
isovaleryl-CoA(4-) reacts with (R)-carnitine [PMID 20591710, 20807522]; FAD [PMID 9214289]; coenzyme Q10 [PMID 3597357, 9214289]; glycine [PMID 3707752].